EC 1.5.8.2: trimethylamine dehydrogenase (BRENDA) (part 2 of 2)

Protein in Paracoccus sp.: studied in [Kim 2001]; strains GP43, PH32, PH34, and GRP21 [Kim 2003]
Natural substrates and products in Paracoccus sp.: versatile metabolic pathways for the degradation of trimethylamine, phylogenetic analysis of the Paracoccus strains [Kim 2003]
Substrates and products in Paracoccus sp.: trimethylamine + H2O + 2,6-dichlorophenolindophenol -> dimethylamine + formaldehyde + reduced 2,6-dichlorophenolindophenol (anaerobic growth conditions) [Kim 2001]; trimethylamine + H2O + 2,6-dichlorophenolindophenol -> dimethylamine + formaldehyde + reduced 2,6-dichlorophenolindophenol [Kim 2003]; trimethylamine + H2O + NADP+ -> dimethylamine + formaldehyde + NADPH [Kim 2003]
Specific activity in Paracoccus sp.: 23 µmol/min/mg [Kim 2001]; 0.022 µmol/min/mg (cell extract, strain GPR21, anaerobic condition) [Kim 2003]; 0.043 µmol/min/mg (cell extract, strain PH32, aerobic condition) [Kim 2003]; 0.0964 µmol/min/mg (cell extract, strain PH34, anaerobic condition) [Kim 2003]; 0.097 µmol/min/mg (cell extract, strain GPR21, aerobic condition) [Kim 2003]; 0.107 µmol/min/mg (cell extract, strain GP43, anaerobic condition) [Kim 2003]; 0.119 µmol/min/mg (cell extract, strain GP43, aerobic condition) [Kim 2003]; 0.131 µmol/min/mg (cell extract, strain PH34, aerobic condition) [Kim 2003]; 0.18 µmol/min/mg (cell extract, strain PH32, anaerobic condition) [Kim 2003]
Source tissue in Paracoccus sp.: cell culture [Kim 2001]; culture condition:trimethylamine-grown cell (strains PH32, PH34, and GRP21 are halophilic and do not grow without NaCl in the culture medium) [Kim 2003]
pH optimum in Paracoccus sp.: 7 (assay at) [Kim 2003]
Names used in Paracoccus sp.: TMA dehydrogenase [Kim 2003]

Protein in Methylophilus methylotrophus W3A1: studied in [Steenkamp 1982a, Kasprzak 1983a, Kasprzak 1983b, Falzon 1996, Huang 1996, Barber 1992, Scrutton 1994, Huang 1995, C๖lfen 1996, Wilson 1997, Ertrughrul 1998, Basran 1999, Basran 2000, Hille 2001, Mitchell 2001, Jones 2002, Bellamy 1989, Barber 1988, Lim 1988, Stevenson 1986, Lim 1986, Davidson 1986, Lim 1984, Burton 1983, Steenkamp 1982b]; studied in [Lim 1982, Nagy 1979, Kenney 1978, Steenkamp 1978a, Steenkamp 1978b, Steenkamp 1978c, Steenkamp 1978d, Hill 1977, Steenkamp 1976, Colby 1975, Burgess 2008]; tmd (P16099) [Wanninayake 2019]
Natural substrates and products in Methylophilus methylotrophus W3A1: trimethylamine + H2O + electron transferring flavoprotein -> dimethylamine + formaldehyde + reduced electron transferring flavoprotein (transfer of electrons to electron acceptors is mediated through the 4Fe-4S cluster) [Steenkamp 1982a]; trimethylamine + H2O + electron transferring flavoprotein -> dimethylamine + formaldehyde + reduced electron transferring flavoprotein [Kasprzak 1983a, Kasprzak 1983b, Barber 1992, C๖lfen 1996, Wilson 1997, Basran 1999, Basran 2000, Hille 2001, Mitchell 2001, Bellamy 1989, Lim 1988, Stevenson 1986, Lim 1986, Davidson 1986, Lim 1984, Steenkamp 1978a]; trimethylamine + H2O + electron transferring flavoprotein -> dimethylamine + formaldehyde + reduced electron transferring flavoprotein (physiological electron acceptor, biphasic reaction kinetic) [Falzon 1996, Steenkamp 1982b]; diethylmethylamine + H2O + electron acceptor -> diethylamine + formaldehyde + reduced electron acceptor (slow substrate, triphasic reaction kinetic) [Huang 1996]; trimethylamine + H2O + electron transferring flavoprotein -> dimethylamine + formaldehyde + reduced electron transferring flavoprotein (reducing equivalents transferred to electron transferring flavoprotein through the 4Fe-4S-center of trimethylamine dehydrogenase, not rate limiting during steady-state turnover) [Huang 1995]; trimethylamine + H2O + electron transferring flavoprotein -> dimethylamine + formaldehyde + reduced electron transferring flavoprotein (a series of conformational changes occur during assembly of the enzyme-electron transferring flavoprotein complex and electron transfer) [Jones 2002]; trimethylamine + H2O + electron acceptor -> dimethylamine + formaldehyde + reduced electron acceptor [Nagy 1979, Kenney 1978, Steenkamp 1978b, Steenkamp 1978c, Steenkamp 1978d, Hill 1977, Colby 1975]; trimethylamine + H2O + electron acceptor -> dimethylamine + formaldehyde + reduced electron acceptor (ping-ping reaction mechanism) [Steenkamp 1976]
Substrates and products in Methylophilus methylotrophus W3A1: trimethylamine + H2O + 2,6-dichlorophenolindophenol -> dimethylamine + formaldehyde + reduced 2,6-dichlorophenolindophenol [Barber 1992, Ertrughrul 1998, Burton 1983, Steenkamp 1976]; trimethylamine + H2O + electron transferring flavoprotein -> dimethylamine + formaldehyde + reduced electron transferring flavoprotein [Barber 1992, Burgess 2008]; trimethylamine + H2O + ferricenium hexafluorophosphate -> dimethylamine + formaldehyde + ferrocenium hexafluorophosphate [Scrutton 1994]; trimethylamine + H2O + phenazine methosulfate -> dimethylamine + formaldehyde + reduced phenazine methosulfate [Ertrughrul 1998, Lim 1982, Steenkamp 1976]; trimethylamine + H2O + phenazine methosulfate -> dimethylamine + formaldehyde + reduced phenazine methosulfate (requires the addition of 3 reducing equivalents per subunit for complete reduction) [Barber 1988]; diethylamine + H2O + phenazine methosulfate -> ethylamine + acetaldehyde + reduced phenazine methosulfate [Steenkamp 1976]; does not reduce the alphaR237C, alphaR237E, and alphaR237A mutant electron transferring flavoproteins [Burgess 2008]; trimethylamine + H2O + alphaR237K mutant electron transferring flavoprotein -> dimethylamine + formaldehyde + reduced alphaR237K mutant electron transferring flavoprotein [Burgess 2008]

Protein in Pseudomonas putida: strain is able to grow on trimethylamine as a nitrogen source and trimethylamine also accumulates in the cell, slowing the bacterial growth [Liffourrena 2010]
Natural substrates and products in Pseudomonas putida: trimethylamine + H2O + electron-transfer flavoprotein -> dimethylamine + formaldehyde + reduced electron-transferring flavoprotein [Liffourrena 2010]
Substrates and products in Pseudomonas putida: trimethylamine + H2O + electron acceptor -> dimethylamine + formaldehyde + reduced electron acceptor [Liffourrena 2010]
Cofactors in Pseudomonas putida: independent of NADPH [Liffourrena 2010]
Activators (+) in Pseudomonas putida: the enzyme is not activated by AlCl3 [Liffourrena 2010]
Inhibitors (-) in Pseudomonas putida: trimethylamine (substrate inhibition) [Liffourrena 2010]
KM in Pseudomonas putida: 4 mM for trimethylamine (pH 7.4, 30°C) [Liffourrena 2010]; 4 mM for trimethylamine (pH not specified in the publication, temperature not specified in the publication) [Liffourrena 2010]
Specific activity in Pseudomonas putida: 0.000031 µmol/min/mg (tetradecyltrimethylammonium bromide-grown cells, pH 7.4, 30°C) [Liffourrena 2010]
Source tissue in Pseudomonas putida: culture condition:tetradecyltrimethylammonium bromide-grown cell [Liffourrena 2010]; no activity in cells grown on trimethylamine [Liffourrena 2010]
pH optimum in Pseudomonas putida: 7.4 (assay at) [Liffourrena 2010]
Temperature optimum in Pseudomonas putida: 30 °C (assay at) [Liffourrena 2010]
Names used in Pseudomonas putida: TMA dehydrogenase [Liffourrena 2010]

Protein in Hyphomicrobium sp.: Hyphomicrobium X [Steenkamp 1982a, Kasprzak 1983a, Steenkamp 1979, Kasprzak 1983b]
Natural substrates and products in Hyphomicrobium sp.: trimethylamine + H2O + electron transferring flavoprotein -> dimethylamine + formaldehyde + reduced electron transferring flavoprotein (transfer of electrons to electron acceptors is mediated through the 4Fe-4S cluster) [Steenkamp 1982a]; trimethylamine + H2O + electron transferring flavoprotein -> dimethylamine + formaldehyde + reduced electron transferring flavoprotein [Kasprzak 1983a, Kasprzak 1983b]; trimethylamine + H2O + electron acceptor -> dimethylamine + formaldehyde + reduced electron acceptor [Steenkamp 1979]
Cofactors in Hyphomicrobium sp.: electron transferring flavoprotein [Steenkamp 1982a]; FMN (6-S-cysteinyl-FMN coenzyme-peptide) [Steenkamp 1979]
Inhibitors (-) in Hyphomicrobium sp.: trimethylamine (hyperbolic substrate inhibition) [Steenkamp 1982a]; diphosphate (noncompetitive inhibition to 50% of initial activity with respect to trimethylamine) [Steenkamp 1979]
Specific activity in Hyphomicrobium sp.: 0.6 µmol/min/mg [Steenkamp 1979]
Localisation in Hyphomicrobium sp.: intracellular [Kasprzak 1983b]
Source tissue in Hyphomicrobium sp.: cell culture [Steenkamp 1982a, Kasprzak 1983a, Steenkamp 1979, Kasprzak 1983b]
Subunits in Hyphomicrobium sp.: dimer (molar absorption coefficient analysis) [Kasprzak 1983a]
Purification in Hyphomicrobium sp.: partial [Steenkamp 1979]

Protein in methylotrophic bacterium 4B6: studied in [Colby 1974, Colby 1973]
Substrates and products in methylotrophic bacterium 4B6: 2-aminoethyldimethylamine + H2O + phenazine methosulfate -> ? + reduced phenazine methosulfate (10% of the activity compared to trimethylamine) [Colby 1974]; diethylamine + H2O + phenazine methosulfate -> ethylamine + acetaldehyde + reduced phenazine methosulfate (47% of the activity compared to trimethylamine) [Colby 1974]; diethylmethylamine + H2O + phenazine methosulfate -> diethylamine + ethylmethylamine + formaldehyde + acetaldehyde + reduced phenazine methosulfate (11% of the activity compared to trimethylamine) [Colby 1974]; ethyldimethylamine + H2O + phenazine methosulfate -> ethylmethylamine + formaldehyde + reduced phenazine methosulfate (16% of the activity compared to trimethylamine) [Colby 1974]; trimethylamine + H2O + phenazine methosulfate -> dimethylamine + formaldehyde + reduced phenazine methosulfate [Colby 1974, Colby 1973]

Protein in Hyphomicrobium vulgare: studied in [Large 1975]
Substrates and products in Hyphomicrobium vulgare: trimethylamine + H2O + phenazine methosulfate -> dimethylamine + formaldehyde + reduced phenazine methosulfate [Large 1975]
Source tissue in Hyphomicrobium vulgare: cell culture [Large 1975]
Application in Hyphomicrobium vulgare: analysis (microestimation of trimethylamine) [Large 1975]

Natural substrates and products in Hyphomicrobium sp. X: trimethylamine + H2O + electron transferring flavoprotein -> dimethylamine + formaldehyde + reduced electron transferring flavoprotein (transfer of electrons to electron acceptors is mediated through the 4Fe-4S cluster) [Steenkamp 1982a]; trimethylamine + H2O + electron transferring flavoprotein -> dimethylamine + formaldehyde + reduced electron transferring flavoprotein [Kasprzak 1983a, Kasprzak 1983b]; trimethylamine + H2O + electron acceptor -> dimethylamine + formaldehyde + reduced electron acceptor [Steenkamp 1979]

Protein in Pseudomonas putida ATCC 12633: strain is able to grow on trimethylamine as a nitrogen source and trimethylamine also accumulates in the cell, slowing the bacterial growth [Liffourrena 2010]
Natural substrates and products in Pseudomonas putida ATCC 12633: trimethylamine + H2O + electron-transfer flavoprotein -> dimethylamine + formaldehyde + reduced electron-transferring flavoprotein [Liffourrena 2010]
Substrates and products in Pseudomonas putida ATCC 12633: trimethylamine + H2O + electron acceptor -> dimethylamine + formaldehyde + reduced electron acceptor [Liffourrena 2010]

Protein in Paracoccus sp. T231: studied in [Kim 2001]
Substrates and products in Paracoccus sp. T231: trimethylamine + H2O + 2,6-dichlorophenolindophenol -> dimethylamine + formaldehyde + reduced 2,6-dichlorophenolindophenol (anaerobic growth conditions) [Kim 2001]

Protein in Methylophilus methylotrophus W6A: studied in [Colby 1975]
Natural substrates and products in Methylophilus methylotrophus W6A: trimethylamine + H2O + electron acceptor -> dimethylamine + formaldehyde + reduced electron acceptor [Colby 1975]

Protein in Hyphomicrobium vulgare NQ-521: studied in [Large 1975]
Substrates and products in Hyphomicrobium vulgare NQ-521: trimethylamine + H2O + phenazine methosulfate -> dimethylamine + formaldehyde + reduced phenazine methosulfate [Large 1975]

Protein in methylotrophic bacterium C2A1: studied in [Colby 1973]
Substrates and products in methylotrophic bacterium C2A1: trimethylamine + H2O + phenazine methosulfate -> dimethylamine + formaldehyde + reduced phenazine methosulfate [Colby 1973]

Protein in no activity in Bacillus sp.: strains S2A1, PM6 [Colby 1975]

Protein in no activity in methylotrophic bacterium: facultative methylotrophs [Colby 1973]

Protein in no activity in Pseudomonas sp. / no activity in Pseudomonas sp. 3A2: studied in [Colby 1973]

References:
[Steenkamp 1982a] Steenkamp, D.J.; Beinert, H. Mechanistic studies on the dehydrogenases of methylotrophic bacteria. 2. Kinetic studies on the intramolecular electron transfer in trimethylamine and dimethylamine dehydrogenase (1982), Biochem. J., 207, 241-252.
[Kasprzak 1983a] Kasprzak, A.A.; Papas, E.J.; Steenkamp, D.J. Identity of the subunits and the stoicheiometry of prosthetic groups in trimethylamine dehydrogenase and dimethylamine dehydrogenase (1983), Biochem. J., 211, 535-541.
[Steenkamp 1979] Steenkamp, D.J. Identification of the prosthetic groups of dimethylamine dehydrogenase from Hyphomicrobium X (1979), Biochem. Biophys. Res. Commun., 88, 244-250.
[Kasprzak 1983b] Kasprzak, A.A.; Steenkamp, D.J. Localization of the major dehydrogenases in two methylotrophs by radiochemical labeling (1983), J. Bacteriol., 156, 348-353.
[Falzon 1996] Falzon, L.; Davidson, V.L. Intramolecular electron transfer in trimethylamine dehydrogenase: A thermodynamic analysis (1996), Biochemistry, 35, 12111-12118.
[Huang 1996] Huang, L.; Scrutton, N.S.; Hille, R. Reaction of the C30A mutant of trimethylamine dehydrogenase with diethylmethylamine (1996), J. Biol. Chem., 271, 13401-13406.
[Barber 1992] Barber,M.J.; Neame, P.J.; Lim, L.W.; White, S.; Mathews, F.S. Correlation of X-ray deduced and experimental amino acid sequences of trimethylamine dehydrogenase (1992), J. Biol. Chem., 267, 6611-6619.
[Scrutton 1994] Scrutton, N.S.; Packman, L.C.; Mathews, F.S.; Rohlfs, R.J.; Hille, R. Assembly of redox centers in the trimethylamine dehydrogenase of bacterium W3A1. Properties of the wild-type enzyme and a C30A mutant expressed from a cloned gene in Escherichia coli (1994), J. Biol. Chem., 269, 13942-13950.
[Huang 1995] Huang, L.; Rohlfs, R.J.; Hille, R. The reaction of trimethylamine dehydrogenase with electron transferring flavoprotein (1995), J. Biol. Chem., 270, 23958-23965.
[C๖lfen 1996] C๖lfen, H.; Harding, S.E.; Wilson, E.K.; Packman, L.C.; Scrutton, N.S. Homodimeric and expanded behaviour of trimethylamine dehydrogenase in solution at different temperatures (1996), Biophys. J., 24, 159-164.
[Wilson 1997] Wilson, E.K.; Huang, L.; Sutcliffe, M.J.; Mathews, F.S.; Hille, R.; Scrutton, N.S. An exposed tyrosine on the surface of trimethylamine dehydrogenase facilitates electron transfer of electron transferring flavoprotein: Kinetics of transfer in wild-type and mutant complexes (1997), Biochemistry, 36, 41-48.
[Ertrughrul 1998] Ertrughrul, O.W.D.; Errington, N.; Raza, S.; Sutcliffe, M.J.; Rowe, A.J.; Scrutton, N.S. Probing the stabilizing role of C-terminal residues in trimethylamine dehydrogenase (1998), Protein Eng., 11, 447-455.
[Basran 1999] Basran, J.; Sutcliffe, M.J.; Hille, R.; Scrutton, N.S. Reductive half-reaction of the H172Q mutant of trimethylamine dehydrogenase: Evidence against a carbanion mechanism and assignment of kinetically influential ionizations in the enzyme-substrate complex (1999), Biochem. J., 341, 307-314.
[Kim 2001] Kim, S.G.; Bae, H.S.; Lee, S.T. A novel denitrifying bacterial isolate that degrades trimethylamine both aerobically and anaerobically via two different pathways (2001), Arch. Microbiol., 176, 271-277.
[Basran 2000] Basran, J.; Chohan, K.K.; Sutcliffe, M.J.; Scrutton, N.S. Differential coupling through Val-344 and Tyr-442 of trimethylamine dehydrogenase in electron transfer reactions with ferricenium ions and electron transferring flavoprotein (2000), Biochemistry, 39, 9188-9200.
[Hille 2001] Hille, R.; Anderson, R.F. Coupled electron/proton transfer in complex flavoproteins. Solvent kinetic isotope effect studies of electron transfer in xanthine oxidase and trimethylamine dehydrogenase (2001), J. Biol. Chem., 276, 31193-31201.
[Mitchell 2001] Mitchell, D.J.; Nikolic, D.; Jang, M.H.; van Breemen, R.B.; Hille, R.; Silverman, R.B. Inactivation of C30A trimethylamine dehydrogenase by N-cyclopropyl-alpha-methylbenzylamine, 1-phenylcyclopropylamine, and phenylhydrazine (2001), Biochemistry, 40, 8523-8530.
[Jones 2002] Jones, M.; Talfournier, F.; Bobrov, A.; Grossmann, G.J.; Vekshin, N.; Sutcliffe, M.J.; Scrutton, N.S. Electron transfer and conformational change in complexes of trimethylamine dehydrogenase and electron transferring flavoprotein (2002), J. Biol. Chem., 277, 8457-8465.
[Bellamy 1989] Bellamy, H.D.; Lim, L.W.; Mathews, F.S. Studies of crystalline trimethyllamine dehydrogenase in three oxidation states and in the presence of substrate and inhibitor (1989), J. Biol. Chem., 264, 11887-11892.
[Barber 1988] Barber, M.J.; Pollock, V.; Spence, J.T. Microcoulometric analysis of trimethylamine dehydrogenase (1988), Biochem. J., 256, 657-659.
[Lim 1988] Lim, L.W.; Mathews, F.S.; Steenkamp, D.J. Identification of ADP in the iron-sulphur flavoprotein trimethylamine dehydrogenase (1988), J. Biol. Chem., 263, 3075-3078.
[Stevenson 1986] Stevenson, R.C.; Dunham, W.R.; Sands, R.H.; Singer, T.P.; Beinert, H. Studies on the spin-spin interaction between flavin and iron-sulfur cluster in an iron-sulfur flavoprotein (1986), Biochim. Biophys. Acta, 869, 81-88.
[Lim 1986] Lim, L.W.; Shamala, N.; Mathews, F.S. Three-dimensional structure of the iron-sulfur flavoprotein trimethylamine dehydrogenase at 2.4-A resolution (1986), J. Biol. Chem., 261, 15140-15146.
[Davidson 1986] Davidson, V.L.; Husain, M.; Neher, J.W. Electron transfer flavoprotein from Methylophilus methylotrophus: Properties, comparison with other electron transfer flavoproteins, and regulation of expression by carbon source (1986), J. Bacteriol., 166, 812-817.
[Lim 1984] Lim, L.W.; Shamala, N.; Mathews, F.S. Molecular structure of trimethylamine dehydrogenase from the bacterium W3A1 at 6.0-A resolution (1984), J. Biol. Chem., 259, 14458-14462.
[Burton 1983] Burton, S.M.; Byrom, D.; Carver, M.; Jones, G.D.D.; Jones, C.W. The oxidation of methylated amines by the methylotrophic bacterium Methylophilus methylotrophus (1983), FEMS Microbiol. Lett., 17, 185-190.
[Steenkamp 1982b] Steenkamp, D.J.; Beinert, H. Mechanistic studies on the dehydrogenases of methylotrophic bacteria. 1. The influence of substrate binding to reduced trimethylamine dehydrogenase on the intramolecular electron transfer between its prosthetic groups (1982), Biochem. J., 207, 233-239.
[Lim 1982] Lim, L.W.; Mathews, F.S. Crystallographic study of the iron-sulfur flavoprotein trimethylamine dehydrogenase from the bacterium W3A1 (1982), J. Mol. Biol., 162, 869-876.
[Nagy 1979] Nagy, J.; Kenney, W.C.; Singer, T.P. The reaction of phenylhydrazine with trimethylamine dehydrogenase and with free flavins (1979), J. Biol. Chem., 254, 2684-2688.
[Kenney 1978] Kenney, W.C.; McIntire, W.; Steenkamp, D.J. Amino acid sequence of a cofactor peptide from trimethylamine dehydrogenase (1978), FEBS Lett., 85, 137-140.
[Steenkamp 1978a] Steenkamp, D.J.; Gallup, M. The natural flavoprotein electron acceptor of trimethylamine dehydrogenase (1978), J. Biol. Chem., 253, 4086-4089.
[Steenkamp 1978b] Steenkamp, D.J.; McIntire, W.; Kenney, W.C. Structure of the covalently bound coenzyme of trimethylamine dehydrogenase (1978), J. Biol. Chem., 253, 2818-2824.
[Steenkamp 1978c] Steenkamp, D.J.; Kenney, W.C.; Singer, T.P. A novel type of covalently bound coenzyme in the trimethylamine dehydrogenase (1978), J. Biol. Chem., 253, 2812-2817.
[Steenkamp 1978d] Steenkamp, D.J.; Singer, T.P.; Beinert, H. Participation of the iron-sulphur cluster and of the covalently bound coenzyme of trimethylamine dehydrogenase on catalysis (1978), Biochem. J., 169, 361-369.
[Hill 1977] Hill, C.L.; Steenkamp, D.J.; Holm, R.H.; Singer, T.P. Identification of the iron-sulfur center in trimethylamine dehydrogenase (1977), Proc. Natl. Acad. Sci. USA, 74, 547-551.
[Steenkamp 1976] Steenkamp, D.J.; Mallinson, J. Trimethylamine dehydrogenase from a methylotrophic bacterium. I. Isolation and steady-state kinetics (1976), Biochim. Biophys. Acta, 429, 7005-719.
[Colby 1975] Colby, J.; Zatman, L.J. Enzymological aspects of the pathways for the trimethylamine oxidation and C1 assimilation in obligate methylotrophs and restricted faculatative methylotrophs (1975), Biochem. J., 148, 513-520.
[Large 1975] Large, P.J.; McDougall, H. An enzymatic method for the microestimation of trimethylamine (1975), Anal. Biochem., 64(1), 304-310.
[Colby 1974] Colby, J.; Zatman, L.J. Purification and properties of the trimethylamine dehydrogenase of bacterium 4B6 (1974), Biochem. J., 143, 555-567.
[Colby 1973] Colby, J.; Zatman, L.J. Trimethylamine metabolism in obligate and facultative methylotrophs (1973), Biochem. J., 132, 101-112.
[Kim 2003] Kim, S.G.; Bae, H.S.; Oh, H.M.; Lee, S.T. Isolation and characterization of novel halotolerant and/or halophilic denitrifying bacteria with versatile metabolic pathways for the degradation of trimethylamine (2003), FEMS Microbiol. Lett., 225, 263-269.
[Burgess 2008] Burgess, S.G.; Messiha, H.L.; Katona, G.; Rigby, S.E.; Leys, D.; Scrutton, N.S. Probing the dynamic interface between trimethylamine dehydrogenase (TMADH) and electron transferring flavoprotein (ETF) in the TMADH-2ETF complex: role of the Arg-alpha237 (ETF) and Tyr-442 (TMADH) residue pair (2008), Biochemistry, 47, 5168-5181.
[Liffourrena 2010] Liffourrena, A.S.; Salvano, M.A.; Lucchesi, G.I. Pseudomonas putida A ATCC 12633 oxidizes trimethylamine aerobically via two different pathways (2010), Arch. Microbiol., 192, 471-476.
[Wanninayake 2019] Wanninayake, U.S.; Subedi, B.; Fitzpatrick, P.F. pH and deuterium isotope effects on the reaction of trimethylamine dehydrogenase with dimethylamine (2019), Arch. Biochem. Biophys., 676, 108136 .